Vps25: innate immunity interactions
Curated in InnateDB. Organism: Mus musculus.

Eed interacts with Vps25 (physical association). coimmunoprecipitation, stem cell, embryo, PMID 24457600; affinity chromatography technology, PMID 24457600